endocrine cell development enabled by pax6b (D. rerio)
Organism: Danio rerio
Type: Gene Ontology causal activity model

Activities:
1. activity of pax6b [mutant phenotype: PMID 32867764]
   is causally upstream of or within enteroendocrine cell differentiation [mutant phenotype: PMID 32867764]
2. activity of pax6b [mutant phenotype: PMID 32867764]
   is causally upstream of or within pancreatic A cell differentiation [mutant phenotype: PMID 32867764]
3. activity of pax6b [mutant phenotype: PMID 32867764]
   is causally upstream of or within type B pancreatic cell differentiation [mutant phenotype: PMID 32867764]
4. activity of pax6b [mutant phenotype: PMID 32867764]
   is causally upstream of or within pancreatic D cell differentiation [mutant phenotype: PMID 32867764]
5. activity of pax6b [mutant phenotype: PMID 32867764]
   is causally upstream of or within pancreatic epsilon cell differentiation [mutant phenotype: PMID 32867764]

Gene products: pax6b